Organism: Homo sapiens

Steps in order:

Step 1. TRADD:TRAF2:RIP1 dissociates from TNF-α:TNFR1
Once formed in context of the TNFR1 signaling complex the TRADD:TRAF2:RIPK1 complex may dissociate from the TNF:TNFR1 platform. With the recruitment of FADD and caspase-8 to the TRADD:TRAF2:RIPK1 complex the cell is pushed along the apoptotic pathway provided that the protective FLIP protein and TRAF2-associated BIRC (cIAPs) do not inhibit caspase-8 activation by RIPK1 and RIPK3-mediated activation of the necroptotic pathway.
Equation: TNF-α:TNFR1:TRADD:RIPK1:TRAF2 [plasma membrane] → TNF-α trimer:TNFR1 trimer [plasma membrane] + TRAF2:TRADD:RIPK1 [cytosol]
Inhibited by: TNF-alpha:TNFR1:TRADD:p-T189,K63,M1polyUb-RIPK1:BIRC2,3,4:LUBAC:SPATA2:CYLD:TBK1,IKBKE [plasma membrane] (active unit: activated TBK1, IKBKE homodimers) | TNF-α:TNFR1:TRADD:polyUb-RIPK1:TRAF2:MIB2 [plasma membrane] (active unit: MIB2)
Where:
  TNF-α:TNFR1:TRADD:RIPK1:TRAF2 = complex of TNF-α trimer:TNFR1 trimer, 3 TRAF2, RIPK1, 3 TRADD
  TNF-α trimer:TNFR1 trimer = any of TNF-α:TNFR1, soluble TNF-α:TNFR1
  TNF-α:TNFR1 = complex of TNF(1-233) trimer, 3 TNFRSF1A(30-45)
  TNF(1-233) trimer = complex of 3 TNF-a
  soluble TNF-α:TNFR1 = complex of TNF-α trimer, soluble form, 3 TNFRSF1A(30-45)
  TNF-α trimer, soluble form = complex of 3 TNF(77-233)
  TRAF2:TRADD:RIPK1 = complex of 3 TRAF2, RIPK1, 3 TRADD
  TNF-alpha:TNFR1:TRADD:p-T189,K63,M1polyUb-RIPK1:BIRC2,3,4:LUBAC:SPATA2:CYLD:TBK1,IKBKE = complex of TNF-α trimer:TNFR1 trimer, K63,M1polyUb, p-T189-RIPK1, 3 TRAF2, CYLD:SPATA2:LUBAC, 3 TRADD, BIRC2,3,4, activated TBK1, IKBKE homodimers
  K63,M1polyUb, p-T189-RIPK1: with ubiquitinylated lysine at 377, ubiquitinylated lysine at 627, O-phospho-L-threonine at 189
  CYLD:SPATA2:LUBAC = complex of 2 CYLD, 2 SPATA2, 2 LUBAC
  LUBAC = complex of RBCK1, RNF31, SHARPIN
  BIRC2,3,4 = any of BIRC2, BIRC3, XIAP
  activated TBK1, IKBKE homodimers = any of p-S172-IKBKE homodimer, p-S172-TBK1 homodimer
  p-S172-IKBKE homodimer = complex of 2 p-S172-IKBKE
  p-S172-IKBKE: with O-phospho-L-serine at 172
  p-S172-TBK1 homodimer = complex of 2 p-S172-TBK1
  p-S172-TBK1: with O-phospho-L-serine at 172
  TNF-α:TNFR1:TRADD:polyUb-RIPK1:TRAF2:MIB2 = complex of TNF-α trimer:TNFR1 trimer, 3 TRAF2, MIB2, polyUb-K377,K604,K634-RIPK1, 3 TRADD
  polyUb-K377,K604,K634-RIPK1: with ubiquitinylated lysine at 377, ubiquitinylated lysine at 604, ubiquitinylated lysine at 634
PMID: 12887920, 12721308
Follows, from another pathway: TNF:TNFR1 binds TRADD, TRAF2 and RIPK1
Next: step 2
Leads on, in another pathway, to: MK2 phosphorylates RIPK1 at S320; ULK1 phosphorylates RIPK1 at S357

Step 2. TRADD:TRAF2:RIP1 binds FADD
Once formed in context of the TNFR1 signaling complex the TRADD:TRAF2:RIPK1 complex may dissociate from the TNF:TNFR1 platform. With the recruitment of FADD and caspase-8 to the TRADD:TRAF2:RIPK1 complex the cell is pushed along the apoptotic pathway provided that the protective FLIP protein and TRAF2-associated BIRC (cIAPs) do not inhibit caspase-8 activation by RIPK1 and RIPK3-mediated activation of the necroptotic pathway.
Equation: TRAF2:TRADD:RIPK1 + 2 FADD → TRADD:TRAF2:RIPK1:FADD
Compartment: cytosol
Activators (+): RIPK1 deubiquitinases
Inhibited by: TRAF2:TRADD:p-S320-RIPK1 | TRAF2:TRADD:p-S357-RIPK1
Where:
  TRADD:TRAF2:RIPK1:FADD = complex of TRAF2:TRADD:RIPK1, 2 FADD
  TRAF2:TRADD:p-S320-RIPK1 = complex of p-S320-RIPK1, 3 TRAF2, 3 TRADD
  p-S320-RIPK1: with O-phospho-L-serine at 320
  TRAF2:TRADD:p-S357-RIPK1 = complex of 3 TRAF2, p-S357-RIPK1, 3 TRADD
  p-S357-RIPK1: with O-phospho-L-serine at 357
  RIPK1 deubiquitinases = any of CYLD, TNFAIP3, USP4, USP21, USP2, OTUD7B, OTUD1
PMID: 12887920
Next: step 3
Leads on, in another pathway, to: FLIP(L) and procaspase-8 form heterodimer in TNF signaling; RIPK1 is cleaved by CASP8

Step 3. TRADD:TRAF2:RIP1:FADD binds pro-caspase 8
Tumor necrosis factor α (TNF-α)-induced apoptosis is regulated by the activity of caspase-8 (CASP8) (Micheau O and Tschopp J 2003; Justus SJ and Ting AT 2015). CASP8 is synthesized as an inactive precursor, pro-caspase-8, which is recruited to the cytosolic TRADD:TRAF2:RIPK1:FADD complex upon stimulation. Within this complex, multiple procaspase‑8 molecules interact via their tandem death‑effector domains (DED), thereby facilitating both proximity‑induced dimerization and proteolytic cleavage of procaspase‑8, which are required for initiation of apoptotic cell death (Keller N et al 2009; Oberst A et al. 2010). Activated CASP8 mediates cleavage and activation of effector caspases such as CASP3 to promote apoptosis, while cleavage of RIPK1, RIPK3 by CASP8 prevents RIPK1:RIPK3-dependent necroptosis (Parrish AB et al. 2013; Hopkins-Donaldson S et al. 2000; Newton K et al. 2019; Lalaoui N et al. 2020). When apoptosis is blocked, which occurs naturally in some cells or under certain pathophysiological conditions (e.g., expression of CASP8 inhibitory proteins such as CrmA and vICA after infection with cowpox virus or CMV and/or protein synthesis blockade that prevents NF-kappa-B-mediated expression of FLICE-inhibitory protein (cellular FLIP, CFLAR), deubiquitinated RIPK1 interacts with RIPK3 and MLKL to trigger necroptosis (Ofengeim D et al. 2015; Yuan J et al. 2019).
This Reactome event shows pro-CASP8 binding to the cytosolic TRADD:TRAF2:RIPK1:FADD complex. This binding event is negatively regulated by optineurin (OPTN) (Nakazawa S et al. 2016).
Equation: TRADD:TRAF2:RIPK1:FADD + CASP8(1-479) → TRADD:TRAF2:RIP1:FADD:CASP8(1-479)
Compartment: cytosol
Inhibited by: CASP8(1-479):UL36 | OPTN:CASP8 (active unit: OPTN)
Where:
  TRADD:TRAF2:RIP1:FADD:CASP8(1-479) = complex of TRADD:TRAF2:RIPK1:FADD, CASP8(1-479)
  CASP8(1-479):UL36 = complex of UL36, CASP8(1-479)
  OPTN:CASP8 = complex of OPTN, CASP8(1-479)
PMID: 19278658, 31511692, 12887920, 27552911, 20308068, 23732469, 25801023, 26085213, 10969767, 31827281, 30467385
Leads on, in another pathway, to: FLIP(S) and procaspase-8 form heterodimer; FLIP(L) and procaspase-8 form heterodimer; TNF-mediated dimerization of procaspase-8

Members (25): BIRC2, BIRC3, CASP8, CYLD, FADD, IKBKE, MIB2, OPTN, OTUD1, OTUD7B, RBCK1, RIPK1, RNF31, SHARPIN, SPATA2, TBK1, TNF, TNFAIP3, TNFRSF1A, TRADD, TRAF2, USP2, USP21, USP4, XIAP
Human herpesvirus 5 strain AD169 genes: UL36

These steps make up the pathway: TNFR1-induced proapoptotic signaling
Reactome R-HSA-5357786; GO: death-inducing signaling complex assembly (GO:0071550)

Part of: TNF signaling

Activation of tumor necrosis factor receptor 1 (TNFR1) can trigger multiple signal transduction pathways to induce cell survival or cell death (Ward C et al. 1999; Micheau O and Tschopp J 2003; Widera D et al. 2006). While pro-survival signaling is initiated and regulated via the activated TNFR1 receptor complex at the cell membrane, cell death signals are induced upon the release of TRADD:TRAF2:RIP1 complex from the membrane to the cytosol where it forms death-inducing signaling complex (DISC) (Micheau O and Tschopp J 2003; Schneider-Brachert W et al. 2004). Upon apoptotic stimulation procaspase-8 or 10 is recruited into the DISC, and close proximity promotes the dimerization, autocatalytic processing, and activation of the initiator caspase-8 (and/or caspase-10) (Wang J et al. 2001; Boatright KM and Salvesen GS 2003). The initiator caspases then process and activate the downstream effector caspases such as caspase-3 in a proteolytic cascade (Stennicke HR et al. 1998). The effector caspases in turn cleave many diverse substrates, ultimately inducing cell death.
PMID: 12887920, 14644197, 15357952, 12505355, 16987412, 9765224, 11717445, 12752666, 9933632